# branched chain amino acid ABC transporter

Organism: Escherichia coli K-12

## Transport
L-Leucine [Periplasmic Space] + Adenosine triphosphate [Cytosol] + Water [Cytosol] => L-Leucine [Cytosol] + Adenosine diphosphate [Cytosol] + Phosphate [Cytosol] + Hydrogen Ion [Cytosol]; enzyme in Inner Membrane
L-Valine [Periplasmic Space] + Adenosine triphosphate [Cytosol] + Water [Cytosol] => L-Valine [Cytosol] + Adenosine diphosphate [Cytosol] + Pyrophosphate [Cytosol] + Hydrogen Ion [Cytosol]; enzyme in Inner Membrane
L-Isoleucine [Periplasmic Space] + Adenosine triphosphate [Cytosol] + Water [Cytosol] => L-Isoleucine [Cytosol] + Adenosine diphosphate [Cytosol] + Phosphate [Cytosol] + Hydrogen Ion [Cytosol]; enzyme in Inner Membrane
L-Isoleucine [Periplasmic Space] + Adenosine triphosphate [Cytosol] + Water [Cytosol] => Adenosine diphosphate [Cytoplasm] + Phosphate [Cytosol] + L-Isoleucine [Cytosol] + Hydrogen Ion [Cytosol]; enzyme in Cytosol

## Subunits
High-affinity branched-chain amino acid transport ATP-binding protein livF (livF, UniProt P22731). Involved in nucleotide binding. Component of the leucine-specific transport system.
High-affinity branched-chain amino acid transport ATP-binding protein livG (livG, UniProt P0A9S7). Involved in nucleotide binding. Component of the leucine-specific transport system.
High-affinity branched-chain amino acid transport system permease protein livH (livH, UniProt P0AEX7). Part of the binding-protein-dependent transport system for branched-chain amino acids. Probably responsible for the translocation of the substrates across the membrane.
High-affinity branched-chain amino acid transport system permease protein livM (livM, UniProt P22729). Part of the binding-protein-dependent transport system for branched-chain amino acids. Probably responsible for the translocation of the substrates across the membrane.
Leu/Ile/Val-binding protein (livJ, UniProt P0AD96). Involved in amino acid transport. This protein is a component of the leucine, isoleucine, valine, (threonine) transport system, which is one of the two periplasmic binding protein-dependent transport systems of the high-affinity transport of the branched-chain amino acids.